Salinomycin biosynthetic gene cluster (DoBISCUIT) (part 2 of 2)

Organism: Streptomyces albus; strain XM211

- slnTI (Salino3_00270, JN033543 96333-97292, +): putative ABC transporter ATP-binding protein. 4.3 transport
  note: SlnTI
  PMID 22156425: Cloning and characterization of the polyether salinomycin biosynthesis gene cluster of Streptomyces albus XM211. (Appl Environ Microbiol. , 2012) Curator's comment: polyetherに特異的なepoxidaseの配列に基づいた縮重プライマーを用いてStreptomyces albus XM211からsalinomycin(sln)生合成gene clusterを同定。 SlnTI (319aa) : ABC transporter ATP-binding protein 配列解析のみ。 SlnTI と SlnTII はおそらく産生株S. albus XM211にsalinomycin抵抗性を与える。 Related Reference ACC Q54406 PmId PMID 8196549: ( , ) Curator's comment: Blast 45th, id64%, 1e-102 Streptomyces longisporoflavus_TnrB2 TnrB2 protein Streptomyces longisporoflavusで、tetronasin-resistance determinantのスクリーニング。 まず2つのdeterminantが見つかりtnrB (ptetR51)、tnrA (ptetR11)と名付けた。Streptomyces albusにクローニングしたところ、tnrB (ptetR51)の方だけがtetronasin抵抗性を示した。 tnrB determinantを更に解析したところ、ORF1, 2, 3が見つかった。ORF2(TnrB2)の産物はABC superfamilyのATP-binding domainsに著しい類似性があり、ORF3(TnrB3)はhydrophobic protein をコードしているだろうと思われた。 tnrBによるtetronasin resistanceのメカニズムはATP-dependent efflux systemだろう。 ACC H1ZZU7 NITE Salino_01050 PmId PMID 22076845: A late-stage intermediate in salinomycin biosynthesis is revealed by specific mutation in the biosynthetic gene cluster. (Chembiochem. , 2012) Curator's comment: 配列は[H6D583]と全く同じ。株違い。 monC gene-based hybridisation probeを使って、Streptomyces albus DSM 41398からsalinomycin(sal)生合成gene clusterを同定。 salH (319aa) : putative salinomycin export 詳細コメントなし。 Family/Domain FD IPR003439 Curator's comment: [IPR003439] ABC transporter-like (Domain) Molecular Function; ATP binding, ATPase activity
- slnTII (Salino3_00280, JN033543 97289-98929, +): putative ABC transporter permease protein. 4.3 transport
  note: SlnTII
  PMID 22156425: Cloning and characterization of the polyether salinomycin biosynthesis gene cluster of Streptomyces albus XM211. (Appl Environ Microbiol. , 2012) Curator's comment: polyetherに特異的なepoxidaseの配列に基づいた縮重プライマーを用いてStreptomyces albus XM211からsalinomycin(sln)生合成gene clusterを同定。 SlnTII (546aa) : ABC transporter efflux pump 配列解析のみ。 SlnTI と SlnTII はおそらく産生株S. albus XM211にsalinomycin抵抗性を与える。 Related Reference ACC Q54407 PmId PMID 8196549: ( , ) Curator's comment: Blast 100th, id39%, 2e-35, C末200aaほど足りない Streptomyces longisporoflavus_TnrB3 TnrB3 protein Streptomyces longisporoflavusで、tetronasin-resistance determinantのスクリーニング。 まず2つのdeterminantが見つかりtnrB (ptetR51)、tnrA (ptetR11)と名付けた。Streptomyces albusにクローニングしたところ、tnrB (ptetR51)の方だけがtetronasin抵抗性を示した。 tnrB determinantを更に解析したところ、ORF1, 2, 3が見つかった。ORF2(TnrB2)の産物はABC superfamilyのATP-binding domainsに著しい類似性があり、ORF3(TnrB3)はhydrophobic protein をコードしているだろうと思われた。 tnrBによるtetronasin resistanceのメカニズムはATP-dependent efflux systemだろう。 ACC H1ZZU8 NITE Salino_01060 PmId PMID 22076845: A late-stage intermediate in salinomycin biosynthesis is revealed by specific mutation in the biosynthetic gene cluster. (Chembiochem. , 2012) Curator's comment: 配列は[H6D584]と全く同じ。株違い。 monC gene-based hybridisation probeを使って、Streptomyces albus DSM 41398からsalinomycin(sal)生合成gene clusterを同定。 salI (546aa) : putative salinomycin export 詳細コメントなし。
- slnBII (Salino3_00290, JN033543 99550-99101, -): putative epoxide hydrolase/cyclase. 3.4 other modification
  note: SlnBII
  PMID 22156425: Cloning and characterization of the polyether salinomycin biosynthesis gene cluster of Streptomyces albus XM211. (Appl Environ Microbiol. , 2012) Curator's comment: polyetherに特異的なepoxidaseの配列に基づいた縮重プライマーを用いて、Streptomyces albus XM211からsalinomycin(sln)生合成gene clusterを同定。 SlnBII (149aa) : Epoxide hydrolase slnBII と slnBIII はputative epoxide hydrolase genesであり、8bpのオーバーラップがある。 slnBII, slnBIII mutantではsalinomycin非検出。 slnBI mutantと違って、retention timeの短い新規ピークあり。 提唱されているsalinomycin生合成経路において、SlnBII と SlnBIII はepoxide-opening と閉環反応に割り当てられている。 Related Reference ACC H1ZZU9 NITE Salino_01070 PmId PMID 22076845: A late-stage intermediate in salinomycin biosynthesis is revealed by specific mutation in the biosynthetic gene cluster. (Chembiochem. , 2012) Curator's comment: 配列は[H6D585]と全く同じ。株違い。 monC gene-based hybridisation probeを使って、Streptomyces albus DSM 41398からsalinomycin(sal)生合成gene clusterを同定。 salBI (149aa) : epoxide hydrolase/cyclase MonB-like epoxide hydrolasesは、他のpolyether gene clusterで1〜2つコードされるのに対し、sal clusterでは3つある。このうちsalBI と salBII を一緒に削除してもsalinomycin産生量に変化なし。 残るSalBIII がこれらの欠損を代償するかどうかは確認されていない。 ACC B6ZK72 NITE Lasal_00210 PmId PMID 18710235: Epoxide hydrolase Lsd19 for polyether formation in the biosynthesis of lasalocid A: direct experimental evidence on polyene-polyepoxide hypothesis in polyether biosynthesis. (J Am Chem Soc. , 2008) PMID 21375229: Enzymatic epoxide-opening cascades catalyzed by a pair of epoxide hydrolases in the ionophore polyether biosynthes
- slnBIII (Salino3_00300, JN033543 100004-99543, -): putative epoxide hydrolase/cyclase. 3.4 other modification
  note: SlnBIII
  PMID 22156425: Cloning and characterization of the polyether salinomycin biosynthesis gene cluster of Streptomyces albus XM211. (Appl Environ Microbiol. , 2012) Curator's comment: polyetherに特異的なepoxidaseの配列に基づいた縮重プライマーを用いてStreptomyces albus XM211からsalinomycin(sln)生合成gene clusterを同定。 SlnBIII (153aa) : Epoxide hydrolase slnBII と slnBIII はputative epoxide hydrolase genesであり、8bpのオーバーラップがある。 slnBII, slnBIII mutantではsalinomycin非検出。 slnBI mutantと違って、retention timeの短い新規ピークあり。 提唱されているsalinomycin生合成経路において、SlnBII と SlnBIII はepoxide-opening と閉環反応に割り当てられている。 Related Reference ACC H1ZZV0 NITE Salino_01080 PmId PMID 22076845: A late-stage intermediate in salinomycin biosynthesis is revealed by specific mutation in the biosynthetic gene cluster. (Chembiochem. , 2012) Curator's comment: 配列は[H6D586]と全く同じ。株違い。 monC gene-based hybridisation probeを使って、Streptomyces albus DSM 41398からsalinomycin(sal)生合成gene clusterを同定。 salBII (153aa) : epoxide hydrolase/cyclase MonB-like epoxide hydrolasesは、他のpolyether gene clusterで1〜2つコードされるのに対し、sal clusterでは3つある。このうちsalBI と salBII を一緒に削除してもsalinomycin産生量に変化なし。 残るSalBIII がこれらの欠損を代償するかどうかは確認されていない。 ACC B6ZK72 NITE Lasal_00210 PmId PMID 18710235: Epoxide hydrolase Lsd19 for polyether formation in the biosynthesis of lasalocid A: direct experimental evidence on polyene-polyepoxide hypothesis in polyether biosynthesis. (J Am Chem Soc. , 2008) PMID 21375229: Enzymatic epoxide-opening cascades catalyzed by a pair of epoxide hydrolases in the ionophore polyether biosynthe
- slnC (Salino3_00310, JN033543 100184-101638, +): putative epoxidase. 3.3 modification reduction
  note: SlnC
  PMID 22156425: Cloning and characterization of the polyether salinomycin biosynthesis gene cluster of Streptomyces albus XM211. (Appl Environ Microbiol. , 2012) Curator's comment: polyetherに特異的なepoxidaseの配列に基づいた縮重プライマーを用いてStreptomyces albus XM211からsalinomycin(sln)生合成gene clusterを同定。 SlnC (484aa) : Epoxidase slnCの不活化でsalinomycin非産生。 slnCを含んだpJTU5376で相補すると20%まで回復。 よってslnCはsalinomycin生合成に関係すると証明された。 Related Reference ACC B5M9L6 NITE Lasal_00200 PmId PMID 22506807: Sequential enzymatic epoxidation involved in polyether lasalocid biosynthesis. (J Am Chem Soc. , 2012) PMID 23796908: Biosynthetic machinery of ionophore polyether lasalocid: enzymatic construction of polyether skeleton. (Curr Opin Chem Biol. , 2013) Curator's comment: Blast id54% Streptomyces lasaliensis ATCC 35851_lsd18 Putative epoxidase GenBank,UniprotではATCC31180と登録されているが、clusterの報告論文[PMID:19129623]ではATCC35851であるとされている。 --- [PMID:22506807](2012) Lsd18がprelasalocidのbisepoxylasalocidへのsequential epoxydationに関与するようだ。 酵素学的エポキシ化反応の解析。 --- [PMID:23796908](2013) Lsd18,Lsd19について続報有り。abstract only. ACC B5M9L6 NITE Lasal2_00240 PmId PMID 19025863: Analysis of specific mutants in the lasalocid gene cluster: evidence for enzymatic catalysis of a disfavoured polyether ring closure. (Chembiochem. , 2008) Curator's comment: Blast id54% Streptomyces lasaliensis NRRL3382R(ATCC 31180)_lasC Putative epoxidase S. lasaliensis ATCC31180におけるLasalocid生合成gene clusterの報告。 lasC deletion mutant作製し機能推定している。 flavin-linked epoxidaseをコードしていると予測され
- slnR (Salino3_00320, JN033543 102168-104888, +): putative LuxR family transcriptional regulator. 4.1 transcriptional regulator
  note: SlnR; LuxR family
  PMID 22156425: Cloning and characterization of the polyether salinomycin biosynthesis gene cluster of Streptomyces albus XM211. (Appl Environ Microbiol. , 2012) Curator's comment: polyetherに特異的なepoxidaseの配列に基づいた縮重プライマーを用いてStreptomyces albus XM211からsalinomycin(sln)生合成gene clusterを同定。 SlnR (906aa) : LuxR family transcriptional regulator SlnRはlasalocid gene clusterにあるLas4に似ていて、transcriptional regulatorsのLuxR familyに属する。 遺伝子置換によるslnRの不活化でsalinomycin産生は廃止されたため、SlnRはsalinomycin生合成のpositive pathway-specific regulatorであることが明らかに示された。 Related Reference ACC Q9S0N8 NITE Aver_00010 PmId PMID 10449723: Organization of the biosynthetic gene cluster for the polyketide anthelmintic macrolide avermectin in Streptomyces avermitilis. (Proc Natl Acad Sci U S A. , 1999) PMID 19148632: Characterization of a regulatory gene, aveR, for the biosynthesis of avermectin in Streptomyces avermitilis. (Appl Microbiol Biotechnol. , 2009) PMID 20012992: The pathway-specific regulator AveR from Streptomyces avermitilis positively regulates avermectin production while it negatively affects oligomycin biosynthesis. (Mol Genet Genomics. , 2010) Curator's comment: Blast 4th, id42%, 1e-144 Streptomyces avermitilis_aveR LuxR-family transcriptional regulator avermectinにはpositiveに、oligomycinにはnegativeに作用するregulator. -- [PMID:10449723](1999) avermectin生合成gene clusterの報告。 AveR: positive regulator aveR mutantsの表現型、DNA segmentsを導入することによるその相補特性、helix-turn-helix motifを持つタンパクへの配列類似から、AveRがpotential regulatory functionを持つことが示
- slnDII (Salino3_00330, JN033543 105116-105877, +): putative type II thioesterase. type II thioesterase; 1.4 Other
  note: SlnDII
  PMID 22156425: Cloning and characterization of the polyether salinomycin biosynthesis gene cluster of Streptomyces albus XM211. (Appl Environ Microbiol. , 2012) Curator's comment: polyetherに特異的なepoxidaseの配列に基づいた縮重プライマーを用いてStreptomyces albus XM211からsalinomycin(sln)生合成gene clusterを同定。 SlnDII (253aa) : Thioesterase 置換によるslnDI disruption mutantでのsalinomycin産生レベルはwildに似ているが、slnDII disruption mutantでは40-50%減る。 slnDI と slnDII はpolyketide生合成効率を確実にするため、未加工PKS proteinsから伸長できない残基を除去する編集機能を持つと予測される。 Related Reference ACC Q7BUF9 NITE Rifam_00540 PmId PMID 19103602: Structure and functional analysis of RifR, the type II thioesterase from the rifamycin biosynthetic pathway. (J Biol Chem. , 2009) Curator's comment: Blast 18th, id42%, 6e-37 Amycolatopsis mediterranei_rifR RifR RifRは、acyl-CoAsよりacyl carrier domainのphosphopantetheinyl armからのacyl unitsをhydrolysisをする(Steady-state kinetics)。 helical lidの運動が、RifR active siteへの基質のアクセスを調節する(立体構造解析)。 RifRはCoA基質よりACP基質への反応を好む。これはtype II thioesteraseがcarrier domainsから異常unitsを除くようなhousekeeping functionsをすると考えられていることに一致する。 ACC Q846W2 NITE Monen_00290 PmId PMID 16984884: Identification of NanE as the thioesterase for polyether chain release in nanchangmycin biosynthesis. (Chem Biol. , 2006) Curator's comment: Blast 4th, id40%, 1e-39 Streptomyces cinnamonensis_monAX Thioesterase 対照実験として。 MonAXはdiketide-SNACを加水分解したが、polyether-SNACを加水分解しなかった。 よって、polyether鎖の放出には関与しない。 ACC H1ZZV3 NITE Salino_01110 PmId PMID 22076845: A late-stage intermediate in salinomycin bi
- Salino3_00340 (JN033543 106029-108617, +): non-ribosomal peptide synthetase. 1.2 NRPS
  note: Orf13
  PMID 22156425: Cloning and characterization of the polyether salinomycin biosynthesis gene cluster of Streptomyces albus XM211. (Appl Environ Microbiol. , 2012) Curator's comment: polyetherに特異的なepoxidaseの配列に基づいた縮重プライマーを用いて、Streptomyces albus XM211からsalinomycin(sln)生合成gene clusterを同定。 Orf13 (862aa) : Peptide synthetase orf13を置換により不活化してもsalinomycin生産性に変化なし。 Related Reference ACC H1ZZV4 NITE Salino_01120 PmId PMID 22076845: A late-stage intermediate in salinomycin biosynthesis is revealed by specific mutation in the biosynthetic gene cluster. (Chembiochem. , 2012) Curator's comment: Streptomyces albus subsp. albus_salX Putative non-ribosomal peptide synthetase domains C, PCP position 558までは[H6D590]と配列が完全一致。 position 559以降は相同性なし、C末足りない。 --- [PMID: 22076845] monC gene-based hybridisation probeを使ってsalinomycin(sal)生合成gene clusterを同定。 salX (597aa): non-ribosomal peptide synthase C, PCP monensinなどのpolyether生合成では、discrete KS (KSX)が最終moduleの終末ACPに特異的に結合し、完全長polyketide鎖をdiscrete ACP (ACPX)へ移し、そこでoxidative cyclisationが起こることが報告されている。 sal clusterにおけるKSX候補は、PKSのC末ACPにfusionしている(SalAIX)。 ACPX候補はSalXである。SalXのN末に見られるNRPSの典型的なC domainは、active site His138がArgによって置換されており縮合活性がないようだ。
- Salino3_00350 (JN033543 108927-108679, -): hypothetical protein. 5.4 hypothetical protein
  note: Orf14
  PMID 22156425: Cloning and characterization of the polyether salinomycin biosynthesis gene cluster of Streptomyces albus XM211. (Appl Environ Microbiol. , 2012) Curator's comment: polyetherに特異的なepoxidaseの配列に基づいた縮重プライマーを用いて、Streptomyces albus XM211からsalinomycin(sln)生合成gene clusterを同定。 Orf14 (82aa) : Hypothetical protein orf14-orf17を削除すると、salinomycin産生はwildの45%に低下した。 この結果はSARP family transcriptional regulator gene orf15が削除されたためと考えられている。 Related Reference ACC H1ZZV7 NITE Salino_01150 PmId PMID 22076845: A late-stage intermediate in salinomycin biosynthesis is revealed by specific mutation in the biosynthetic gene cluster. (Chembiochem. , 2012) Curator's comment: 配列は[H6D591]と全く同じ。株違い。 このORFの周辺は遺伝子編成が少し異なる。 --- [PMID: 22076845] monC gene-based hybridisation probeを使って、Streptomyces albus DSM 41398からsalinomycin(sal)生合成gene clusterを同定。 orf6 (73aa) : unknown 詳細記載なし。
- Salino3_00360 (JN033543 111671-109104, -): putative transcriptional regulator. SARP family; 4.1 transcriptional regulator
  note: Orf15
  PMID 22156425: Cloning and characterization of the polyether salinomycin biosynthesis gene cluster of Streptomyces albus XM211. (Appl Environ Microbiol. , 2012) Curator's comment: polyetherに特異的なepoxidaseの配列に基づいた縮重プライマーを用いて、Streptomyces albus XM211からsalinomycin(sln)生合成gene clusterを同定。 Orf15 (855aa) : SARP family transcriptional regulator orf14-orf17を削除すると、salinomycin産生はwildの45%に低下した。 この結果はSARP family transcriptional regulator gene orf15が削除されたためと考えられている。 Related Reference ACC Q2MGB3 NITE Fred_00260 PmId PMID 18556785: Identification and utility of FdmR1 as a Streptomyces antibiotic regulatory protein activator for fredericamycin production in Streptomyces griseus ATCC 49344 and heterologous hosts. (J Bacteriol. , 2008) Curator's comment: Blast 16th, id40%, 9e-64 Streptomyces griseus Regulatory protein [DoBISCUIT]transcriptional activator_fdmR1 FdmR1はStreptomyces antibiotic regulatory protein (SARP) familyのメンバーに高い類似性を示す。 fdmR1不活化でfredericamycin (FDM)生合成不可、相補で回復。 RT-PCRによる転写解析で、fdm gene cluster 28genesのうちfdmRとfdmT2以外の26genesが、FdmR1のpositive control下にあることが判明。 fdmR1過剰発現でFDM力価は5.6倍に改善。 fdm clusterを異種性に発現した時、Streptomyces albusではFDM産生可能だが、Streptomyces lividansではできない。 しかし、fdmR1を恒常的に発現するとFDM産生をもたらすことができる。そしてputative ketoreductaseをコードするfdmCを、fdmR1と同時に過剰発現することによってさらに拡大される。 ACC Q54494 NITE Nogl_00360 PmId PMID 8668120: A gene cluster involved in nogalamycin biosynthesis from Streptomyces nogalater: sequence analysis and complementation of early-block mutations in the anthracycline pathway.
- Salino3_00370 (JN033543 111987-113780, +): putative carboxylic acid--ACP ligase putative acyl-ACP synthetase. 5.1 general function
  note: Orf16
  PMID 22156425: Cloning and characterization of the polyether salinomycin biosynthesis gene cluster of Streptomyces albus XM211. (Appl Environ Microbiol. , 2012) Curator's comment: polyetherに特異的なepoxidaseの配列に基づいた縮重プライマーを用いて、Streptomyces albus XM211からsalinomycin(sln)生合成gene clusterを同定。 Orf16 (597aa) : Acyl-CoA synthetase orf14-orf17を削除すると、salinomycin産生はwildの45%に低下した。 この結果はSARP family transcriptional regulator gene orf15が削除されたためと考えられている。 Related Reference ACC D2IKP9 PmId Curator's comment: Blast id46% Streptomyces sp. 88-682_rkA Palmitoyl-CoA synthetase protein phosphatase inhibitor RK-682生合成に関与するrk genesについての報告。 single-module PKS multienzyme RkCでの伸長の前にRkAがpalmitic acidを活性化してそれをACP RkBへロードするという提唱をテストするため、palmitic acid, CoA, ATP, MgCl2 and RkAを含んだ混合物にholo-RkBを追加したところ、palmitic acid → palmitoyl-S-RkB への実質的変換(約80%)が起こった。 in vitroの結果に一致して、rkAのin-frame deletion mutantはRK-682の産生が約2000倍減少した。mutantはまだわずかな量のRK-682を産生したので、他の酵素が(たとえ弱くても)RkAを代替できるのかもしれない。 ACC Q50E76 PmId Curator's comment: Blast id43% Streptomyces filamentosus (Streptomyces roseosporus)_dptE Acyl-CoA ligase daptomycin生合成において脂質化に関与すると考えられているdptEとdptFのクローニング、異種性発現、精製したタンパクの生化学的特徴づけ。 DptEはATPを消費して中〜長鎖分枝脂肪酸を優先的に活性化してacyl-AMPとし、これをCoAではなく、他のACPより特異的にDptF(同族のACP)へ移すことが確認されている。
- Salino3_00380 (JN033543 113774-115492, +): putative acyl-CoA dehydrogenase. 5.1 general function; EC 1.3.99.-
  note: Orf17
  PMID 22156425: Cloning and characterization of the polyether salinomycin biosynthesis gene cluster of Streptomyces albus XM211. (Appl Environ Microbiol. , 2012) Curator's comment: polyetherに特異的なepoxidaseの配列に基づいた縮重プライマーを用いて、Streptomyces albus XM211からsalinomycin(sln)生合成gene clusterを同定。 Orf17 (572aa) : Acyl-CoA dehydrogenase orf14-orf17を削除すると、salinomycin産生はwildの45%に低下した。 この結果はSARP family transcriptional regulator gene orf15が削除されたためと考えられている。 Related Reference ACC Q4H1D1 PmId Curator's comment: Blast id29% Actinoplanes friuliensis_lipB Acyl-CoA dehydrogenase lipB mutantではB.subtilisの生育阻止円がwildより小さかったので、friulimicin産生が減少したか、friulimicinが修飾されて生物活性が減ったと示唆された。 lipB mutant培養上清から得た産物 FR242のアシル基は特徴的なΔcis3二重結合を欠く、ということがGC and GC-MS spectraで示された。FR242の生物活性はfriulimicinより低かった。 lipBを発現したS. lividansでの脂肪酸パターンをGC-MSで測定し、controlと比較した。lipB発現株ではcontrolでは見られない2つのピークが現れ、不飽和結合のある脂肪酸が形成されることが実証された。 以上から、LipBタンパクはfriulimicinのアシル基でのΔcis3二重結合の導入に関与するacyl-CoA dehydrogenaseであるとされている。そのメカニズムは不明で、2つの経路を仮定している。
- Salino3_00390 (JN033543 115524-115814, +): putative acyl carrier protein. 5.1 general function
  note: Orf18
  PMID 22156425: Cloning and characterization of the polyether salinomycin biosynthesis gene cluster of Streptomyces albus XM211. (Appl Environ Microbiol. , 2012) Curator's comment: polyetherに特異的なepoxidaseの配列に基づいた縮重プライマーを用いて、Streptomyces albus XM211からsalinomycin(sln)生合成gene clusterを同定。 Orf18 (96aa) : Peptidyl carrier protein シークエンスされた領域で、MonACPX(polyketide鎖放出に関連する)に相当する分離したACPの候補はorf18のみ。 orf18不活化mutantはwild-typeと比べてsalinomycin産生が50-60%低下した。 よって、Orf18はsalinomycin生合成に関連しているかもしれないが、polyketide鎖放出に必須ではない。 Related Reference ACC D2IKQ0 PmId Curator's comment: Blast id50% Streptomyces sp. 88-682_rkB Acyl carrier protein glyceryl-S-ACP形成ではなく、palmitoyl-S-ACP形成に関与するACPであることが確認されている。 palmitic acid, CoA, ATP, MgCl2, RkA(palmitoyl-CoA synthetase)を含む混合液にholo-RkBを加えると、palmitic acid → palmitoyl-S-RkBへの実質的変換(約80%)が起こった。 精製されたpalmitoyl-S-RkBを用いて、PKS RkCとの反応も見ている。 ACC Q50E75 PmId Curator's comment: Blast id31% Streptomyces filamentosus (Streptomyces roseosporus)_dptF Probable acyl carrier protein daptomycin生合成において脂質化に関与すると考えられているdptEとdptFのクローニング、異種性発現、精製したタンパクの生化学的特徴づけ。 DptEはATPを消費して中〜長鎖分枝脂肪酸を優先的に活性化してacyl-AMPとし、これをCoAではなく、他のACPより特異的にDptF(同族のACP)へ移すことが確認されている。
- Salino3_00400 (JN033543 115811-116650, +): putative phosphopantetheinyl transferase. 5.1 general function
  note: Orf19
  PMID 22156425: Cloning and characterization of the polyether salinomycin biosynthesis gene cluster of Streptomyces albus XM211. (Appl Environ Microbiol. , 2012) Curator's comment: polyetherに特異的なepoxidaseの配列に基づいた縮重プライマーを用いて、Streptomyces albus XM211からsalinomycin(sln)生合成gene clusterを同定。 Orf19 (279aa) : 4'-Phosphopantetheinyl transferase 詳細記載なし。 Related Reference ACC Q9RFL1 NITE Myxo_00010 PmId PMID 10601310: New lessons for combinatorial biosynthesis from myxobacteria. The myxothiazol biosynthetic gene cluster of Stigmatella aurantiaca DW4/3-1. (J Biol Chem. , 1999) PMID 11134965: The mtaA gene of the myxothiazol biosynthetic gene cluster from Stigmatella aurantiaca DW4/3-1 encodes a phosphopantetheinyl transferase that activates polyketide synthases and polypeptide synthetases. (J Biochem. , 2001) Curator's comment: Blast 87th, id29%, 4e-08 Stigmatella aurantiaca_mtaA MtaA [DoBISCUIT]phosphopantetheinyl transferase -- [PMID: 10601310](1999) Myxothiazol生合成gene clusterの同定論文。 MtaA: Ppant transferase Ppant=4'-phosphopantetheinyl 4'-phosphopantetheinyl transferase MtaAによってmyxothiazol合成は活性化される。 mtaAへのkanamycin resistance geneの挿入はmyxothiazol合成を阻害する。 MtaB-MtaGのACP, PCP domainは4'-phosphopantetheine cofactorのためのputative binding siteのProsite consensus signatureを含んでいる。 -- [PMID: 11134965](2001) MtaAをACP, PCPと異種性発現して、4'-phosphopantetheinyl transferases機能があることを確認。 MtaAは他種のACP, PCPも同様に加工でき、基質特異性がゆるい。 Family/Domain FD IPR008278 Curator's comment: [IPR008278] 4'-phosphopantetheinyl transferase 
- Salino3_00410 (JN033543 117658-116675, -): hypothetical protein. 5.4 hypothetical protein
- Salino3_00420 (JN033543 118878-117832, -): hypothetical protein. 5.4 hypothetical protein
- Salino3_00430 (Salino3_00430, JN033543 120190-119021, -): 
- Salino3_00440 (Salino3_00440, JN033543 121783-120227, -): 
- Salino3_00450 (Salino3_00450, JN033543 122730-121828, -): 
- Salino3_00460 (Salino3_00460, JN033543 123713-122727, -): 
- Salino3_00470 (Salino3_00470, JN033543 125026-123761, -): 
- Salino3_00480 (Salino3_00480, JN033543 126194-125286, -): 

PKS Type: TypeI modular
Starter Unit: malonyl-CoA
Chain Length: 15
Sugar Unit: none
Classification: Polyether
Activity: Antibacterial, Antiprotozoal, Antitumor, Ionophore
Composition: C42H70O11, Salinomycin3

References
Cloning and characterization of the polyether salinomycin biosynthesis gene cluster of Streptomyces albus XM211. Jiang C, Wang H, Kang Q, Liu J, Bai L. Appl Environ Microbiol. 78 (2012) 994-1003, PMID 22156425
Formation of the Delta(18,19) Double Bond and Bis(spiroacetal) in Salinomycin Is Atypically Catalyzed by SlnM, a Methyltransferase-like Enzyme. Jiang C, Qi Z, Kang Q, Liu J, Jiang M, Bai L. Angew Chem Int Ed Engl. 54 (2015) 9097-100, PMID 26096919